MNXR192749: D-xylose:NADP+ 1-oxidoreductase (D-xylono-1,4-lactone-forming)

Reaction: D-xylose (MNXM169454) + NADP(+) (MNXM5) = H(+) (MNXM1) + D-xylono-1,4-lactone (MNXM4559) + NADPH (MNXM738702)
Mass and charge balanced.
EC numbers: 1.1.1.424 (D-xylose 1-dehydrogenase (NADP(+), D-xylono-1,4-lactone-forming))

The same reaction in each source database:
- KEGG R12643 (D-xylose:NADP+ 1-oxidoreductase (D-xylono-1,4-lactone-forming)): D-Xylose + NADP+ <=> D-Xylono-1,4-lactone + NADPH + H+
- MetaCyc RXN-21503: D-xylopyranose + NADP+ => D-xylono-1,4-lactone + NADPH + H+
